# MYCN (MYCN proto-oncogene, bHLH transcription factor)

Organism: Homo sapiens
Source: HTRIdb
Content: experimentally verified transcription factor binding to human genes, grouped by technique and paper

Chromatin Immunoprecipitation, PMID 15644444 (1):
MDM2

Chromatin Immunoprecipitation, PMID 16093321 (51):
- PKIG (cAMP-dependent protein kinase inhibitor gamma)
- PHB1 (prohibitin 1)
- SDR42E1 (short chain dehydrogenase/reductase family 42E, member 1)
- MRPS17 (mitochondrial ribosomal protein S17)
- EOMES (eomesodermin)
- CHN1 (chimerin 1)
- CDK3 (cyclin dependent kinase 3)
- HMGA2 (high mobility group AT-hook 2)
- COL11A1 (collagen type XI alpha 1 chain)
- PDGFRB (platelet derived growth factor receptor beta)
- MEF2A (myocyte enhancer factor 2A)
- APEX1 (apurinic/apyrimidinic endodeoxyribonuclease 1)
- PRLHR (prolactin releasing hormone receptor)
- SSH1 (slingshot protein phosphatase 1)
- MAP3K20 (mitogen-activated protein kinase kinase kinase 20)
- BTC (betacellulin)
- RGS14 (regulator of G protein signaling 14)
- AKAP10 (A-kinase anchoring protein 10)
- GRIN2A (glutamate ionotropic receptor NMDA type subunit 2A)
- UVRAG (UV radiation resistance associated)
- SLC25A19 (solute carrier family 25 member 19)
- ELOA3P (elongin A3, pseudogene)
- XRCC2 (X-ray repair cross complementing 2)
- FGFRL1 (fibroblast growth factor receptor like 1)
- XRCC3 (X-ray repair cross complementing 3)
- DUSP8 (dual specificity phosphatase 8)
- CREB5 (cAMP responsive element binding protein 5)
- EGFR (epidermal growth factor receptor)
- SLC1A2 (solute carrier family 1 member 2)
- SLC35A4 (solute carrier family 35 member A4)
- WWC1 (WW and C2 domain containing 1)
- GALNT14 (polypeptide N-acetylgalactosaminyltransferase 14)
- ACOT4 (acyl-CoA thioesterase 4)
- CALN1 (calneuron 1)
- ITPR2 (inositol 1,4,5-trisphosphate receptor type 2)
- FZD7 (frizzled class receptor 7)
- APBB3 (amyloid beta precursor protein binding family B member 3)
- MMS19 (MMS19 cytosolic iron-sulfur assembly component)
- TREX2 (three prime repair exonuclease 2)
- ANO2 (anoctamin 2)
- SRGAP2 (SLIT-ROBO Rho GTPase activating protein 2)
- OASL (2'-5'-oligoadenylate synthetase like)
- ICAM5 (intercellular adhesion molecule 5)
- MLH3 (mutL homolog 3)
- HSD17B7 (hydroxysteroid 17-beta dehydrogenase 7)
- PPP2R2C (protein phosphatase 2 regulatory subunit Bgamma)
- MRE11 (MRE11 double strand break repair nuclease)
- MAD1L1 (mitotic arrest deficient 1 like 1)
- PTPRT (protein tyrosine phosphatase receptor type T)
- NBN (nibrin)
- TJP1 (tight junction protein 1)

Chromatin Immunoprecipitation, PMID 17826980 (7):
MCM3, MCM7, MCM5, MCM2, MCM4, MCM8, MCM6

Chromatin Immunoprecipitation, PMID 18566016 (1):
- CTSD (cathepsin D)

Chromatin Immunoprecipitation, PMID 20009769 (1):
DBH

Chromatin Immunoprecipitation, PMID 20145147 (1):
- TP53 (tumor protein p53)

Electrophoretic Mobility Shift Assay, PMID 15117961 (1):
NES
